A compound

Properties
  Formula: C50H71N16O21S2R

Classification
  Lipids > PK  Polyketides > PK14 Non-ribosomal peptide/polyketide hybrids

Name of this compound: Bleomycin
KEGG compound C15773

Comment
  Generic compound
  Bleomycin A
  Bleomycin B
  Same as: D07535

Cross-references
  CAS: 11056-06-7
  PubChem: 47205099
  ChEBI: 3139
  J-GLOBAL: J2.278K
